Reaction: acetyl-CoA (MNXM1104266) + UDP-2-acetamido-4-amino-2,4,6-trideoxyglucose (MNXM1104915) = H(+) (MNXM1) + CoA (MNXM727276) + UDP-N,N'-diacetylbacillosamine (MNXM97026)
Mass and charge balanced.
Compounds:
- acetyl-CoA (MNXM1104266; chebi:57288), C23H34N7O17P3S, charge -4, SMILES CC(=O)SCCNC(=O)CCNC(=O)[C@H](O)C(C)(C)COP(=O)([O-])OP(=O)([O-])OC[C@H]1O[C@@H](N2C=NC3=C2N=CN=C3N)[C@H](O)[C@@H]1OP(=O)([O-])[O-]
- UDP-2-acetamido-4-amino-2,4,6-trideoxyglucose (MNXM1104915; seedM:cpd02819), C17H27N4O15P2, charge -1, SMILES CC(=O)N[C@H]1[C@H](OP(=O)([O-])OP(=O)([O-])OC[C@H]2O[C@@H](N3C=CC(=O)NC3=O)[C@H](O)[C@@H]2O)O[C@H](C)[C@@H]([NH3+])[C@@H]1O
- H(+) (MNXM1; mnx:PROTON), H, charge 1, SMILES [H+]
- CoA (MNXM727276; chebi:57287), C21H32N7O16P3S, charge -4, SMILES CC(C)(COP(=O)([O-])OP(=O)([O-])OC[C@H]1O[C@@H](N2C=NC3=C2N=CN=C3N)[C@H](O)[C@@H]1OP(=O)([O-])[O-])[C@@H](O)C(=O)NCCC(=O)NCCS
- UDP-N,N'-diacetylbacillosamine (MNXM97026; chebi:67134), C19H28N4O16P2, charge -2, SMILES CC(=O)N[C@H]1[C@@H](OP(=O)([O-])OP(=O)([O-])OC[C@H]2O[C@@H](N3C=CC(=O)NC3=O)[C@H](O)[C@@H]2O)O[C@H](C)[C@@H](NC(C)=O)[C@@H]1O

The same reaction in each source database:
- ModelSEED: Acetyl-CoA + UDP-2-acetamido-4-amino-2,4,6-trideoxyglucose = CoA + H+ + UDP-2,4-diacetamido-2,4,6-trideoxy-alpha-D-glucopyranose

Names: acetyl-CoA:UDP-4-amino-4,6-dideoxy-N-acetyl-alpha-D-glucosamine N-acetyltransferase; acetyl-CoA:UDP-2-acetamido-4-amino-2,4,6-trideoxyglucose 4-N-acetyltransferase; UDP-N-acetylbacillosamine N-acetyltransferase
EC numbers: 2.3.1.203 (UDP-N-acetylbacillosamine N-acetyltransferase)
Source identifiers: ModelSEED rxn40003
MetaNetX MNXR189236
